Reaction: glutathione disulfide + prostaglandin E2 + H2O = (15S)-15-hydroperoxy-prostaglandin E2 + 2 glutathione
Mass and charge balanced.
Compounds:
- glutathione disulfide (MNXM1371191; chebi:58297), C20H30N6O12S2, charge -2, SMILES [NH3+][C@@H](CCC(=O)N[C@@H](CSSC[C@H](NC(=O)CC[C@H]([NH3+])C(=O)[O-])C(=O)NCC(=O)[O-])C(=O)NCC(=O)[O-])C(=O)[O-]
- prostaglandin E2 (MNXM661; chebi:606564), C20H31O5, charge -1, SMILES CCCCC[C@H](O)/C=C/[C@H]1[C@H](O)CC(=O)[C@@H]1C/C=C\CCCC(=O)[O-]
- H2O (WATER; mnx:WATER), H2O, charge 0, SMILES [H]O[H]
- (15S)-15-hydroperoxy-prostaglandin E2 (MNXM33493; chebi:152564), C20H31O6, charge -1, SMILES CCCCC[C@@H](/C=C/[C@H]1[C@H](O)CC(=O)[C@@H]1C/C=C\CCCC(=O)[O-])OO
- glutathione (MNXM490899; chebi:57925), C10H16N3O6S, charge -1, SMILES [NH3+][C@@H](CCC(=O)N[C@@H](CS)C(=O)NCC(=O)[O-])C(=O)[O-]

The same reaction in each source database:
- SABIO-RK: 2 Reduced glutathione + 15-Hydroperoxy-prostaglandin E2 = H2O + Oxidized glutathione + Prostaglandin E2

Names: glutathione peroxidase
EC numbers: 1.11.1.9 (glutathione peroxidase)
Source identifiers: SABIO-RK 14117
MetaNetX MNXR172027
